Subunit: AP1B1
Organism: Homo sapiens

Complexes listed under this subunit:
AP1B1-AP1G2-AP1M-1AP1S1 complex: AP1G2, AP1S1, AP1B1, AP1M1 [CORUM; PMID 21097499]
AP-2 adaptor complex: AP2A2, AP2A1, AP2S1, AP2B1, AP1B1, AP2M1 [Compleat; PMID 10564262]
Kif13a-AP1 complex: AP1G1, AP1G2, AP1B1, AP1M1, KIF13A, KIF13B [Compleat; PMID 11106728]
HT_SC_Cluster66: AP1G1, AP1G2, AP1S2, AP1S1, AP2B1, AP1B1, TMCO4, AP2M1, AP1S3, AP1M1, AP1M2 [Compleat]
AP1 adaptor complex: AP1G1, AP1G2, AP1S2, AP1S1, AP1B1, AP1S3, AP1M1, AP1M2 [CORUM, Compleat; PMID 9733768]
AP-1 adaptor complex: AP1G1, AP1G2, AP1S2, AP1S1, AP2B1, AP1B1, AP2M1, AP1S3, AP1M1, AP1M2 [Compleat; PMID 10564262]
Gamma-BAR-AP1 complex: AP1G1, AP1G2, AP1S2, AP1S1, AP1B1, AP1AR, AP1S3, AP1M1, AP1M2 [CORUM, Compleat; PMID 15775984]
HT_DM_Cluster57: AP2A2, AP2A1, AP2S1, AP2B1, AP1B1, RALBP1, AAK1, REPS2, AP2M1, REPS1, BMP2K [Compleat; PMID 22036573]
AP-1 complex: AP1G1, AP1S1, AP1B1, AP1M1 [ComplexPortal, SIGNOR, hu.MAP; PMID 19057675, 23247405, 25387275, 14755292, 10611976]
Ubiquitous AP-1 Adaptor complex, sigma1c variant: AP1G1, AP1B1, AP1S3, AP1M1 [ComplexPortal; PMID 23247405, 25387275, 14755292, 10611976, 24791904]
Ubiquitous AP-1 Adaptor complex, sigma1b variant: AP1G1, AP1S2, AP1B1, AP1M1 [ComplexPortal; PMID 17186471, 23247405, 25387275, 14755292, 10611976]
Endothelial AP-1 Adaptor complex, sigma1a variant: AP1G1, AP1S1, AP1B1, AP1M2 [ComplexPortal; PMID 27057418, 23247405, 25387275, 14755292, 10611976]